Pathway figure: Insect Antimicrobial Peptides as Guardians of Immunity and Beyond: A Review
Paper: Insect Antimicrobial Peptides as Guardians of Immunity and Beyond: A Review. Lizhen Zhou, et al. Int J Mol Sci. 2024 Apr;25(7):3835. PMC11011964, F4

Caption: An overview of signal pathways for producing AMPs in insects. The model is mainly based on the immune pathways of Drosophila. NF-κB pathways are activated upon binding with bacteria and fungi cell wall components by recognition modules. (a) In the Toll pathway, cell surface recognition molecules PGRP-SA, PGRP-SD, and GNBP1 target Lys-type PGN of Gram-positive bacteria, and GNBP3 recognizes β-glucan of yeast and entomopathogenic fungi to activate Toll signaling. Contrary to common belief, MsPGRPs (from M. sexta) bind to DAP-type PGN of Gram-negative bacteria to activate the Toll pathway. Toll9 from B. mori acts as a pattern recognition receptor and directly binds lipopolysaccharide (LPS) to initiate the Toll pathway without Spätzle binding. Eventually, transcription factor Dorsal and/or Dif translocate into the nucleus to induce the expression of AMP genes (bomanin, drosomycin, and metchnikowin). (b) In the IMD pathway, pathogen recognition receptors PGRP-LC and PGRP-LE recognize DAP-type PGN of Gram-negative bacteria and some Gram-positive bacteria. These recognition receptors recruit the IMD adaptor to finally activate the transactivator Rel, and Rel translocates into the nucleus to initiate transcription of specific AMP genes (attacin, cecropin, defensin, diptericin, drosocin, and drosomycin). (c) In the JAK-STAT pathway, damage signals/septic injury or pathogens induce Unpaired (Upd) expression, and the pathway is activated through binding of Upd to Dome. STAT, which is phosphorylated by JAK, then separates from Dome, dimerizes and enters into the nucleus to induce AMP transcription (drosomycin). Additionally, AMPs can be regulated by other signaling pathways, including insulin-like signaling, ecdysone signaling, NO signaling, and the JNK pathway. In brief, (d) starvation stress triggers FOXO activation by insulin-like signaling, and FOXO translocates into the nucleus, initiating the expression of AMPs without microbe challenge. (e) Gram-negative bacteria activate NO signaling (NOS oxidizes Arginine to generate NO) in hemocytes, and the released X-factor triggers AMP production by IMD pathways in Drosophila. The JNK pathway consists of TAK1, Hep, JNK, Jun/Fox, and transcription factors FOXO and AP-1. Appropriate activation of JNK signaling, which shares a kinase dTAK1 with the IMD pathway, contributes to AMP production. Ecdysone signaling also regulates AMP production by the IMD pathway in Drosophila. Prothoracicotropic hormone (PTTH) promotes the synthesis of ecdysone. Active 20E binds to nuclear receptor EcR/USP, initiating the expression of a series of transcription factors. Subsequently, transcription factors up-regulate PGRP-LC expression to activate the IMD pathway or directly initiate AMP expression by the IMD pathway. E: Ecdysone. Dashed arrows indicate that the path is deduced.
